Organism: Oryza sativa subsp. indica (Rice)

Sub-pathway: S-adenosylmethioninamine from S-adenosyl-L-methionine
Step 1 of 1: S-adenosylmethionine decarboxylase proenzyme, gene SAMDC, UniProt A2XV58, EC 4.1.1.50
  S-adenosyl-L-methionine + H(+) = S-adenosyl 3-(methylsulfanyl)propylamine + CO2 [RHEA:15981]
  Cofactors: pyruvate

Pathway: S-adenosylmethioninamine biosynthesis (amine and polyamine biosynthesis) in Oryza sativa subsp. indica (Rice).
